MNXR154493: 1-Hexadecanoyl-sn-glycerol-3-phosphate O-acyltransferase (C22:6(4Z,7Z,10Z,13Z,16Z,19Z)) (CoA Substrate)

Reaction: 1-hexadecanoyl-2-4,7,10,13,16,19-docosahexaenoyl-sn-glycerol-3-phosphate (MNXM1093532) + CoA (MNXM727276) = (4Z,7Z,10Z,13Z,16Z,19Z)-docosahexaenoyl-CoA (MNXM1104405) + 1-hexadecanoyl-sn-glycero-3-phosphate (MNXM732965)
Not balanced or not checked.
Compounds:
- 1-hexadecanoyl-2-4,7,10,13,16,19-docosahexaenoyl-sn-glycerol-3-phosphate (MNXM1093532; biggM:pa160226n3)
- CoA (MNXM727276; chebi:57287), C21H32N7O16P3S, charge -4, SMILES CC(C)(COP(=O)([O-])OP(=O)([O-])OC[C@H]1O[C@@H](N2C=NC3=C2N=CN=C3N)[C@H](O)[C@@H]1OP(=O)([O-])[O-])[C@@H](O)C(=O)NCCC(=O)NCCS
- (4Z,7Z,10Z,13Z,16Z,19Z)-docosahexaenoyl-CoA (MNXM1104405; chebi:74298), C43H62N7O17P3S, charge -4, SMILES CC/C=C\C/C=C\C/C=C\C/C=C\C/C=C\C/C=C\CCC(=O)SCCNC(=O)CCNC(=O)[C@H](O)C(C)(C)COP(=O)([O-])OP(=O)([O-])OC[C@H]1O[C@@H](N2C=NC3=C2N=CN=C3N)[C@H](O)[C@@H]1OP(=O)([O-])[O-]
- 1-hexadecanoyl-sn-glycero-3-phosphate (MNXM732965; chebi:57518), C19H37O7P, charge -2, SMILES CCCCCCCCCCCCCCCC(=O)OC[C@@H](O)COP(=O)([O-])[O-]

The same reaction in each source database:
- BiGG AGPATCOA_PALM_DHA_c (1-Hexadecanoyl-sn-glycerol-3-phosphate O-acyltransferase (C22:6(4Z,7Z,10Z,13Z,16Z,19Z)) (CoA Substrate)): Coenzyme A + 1-hexadecanoyl-2-4,7,10,13,16,19-docosahexaenoyl-sn-glycerol-3-phosphate = 1-hexadecanoyl-sn-glycerol 3-phosphate + Cervonyl coenzyme A
